Desipramine
Homo sapiens, Comparative Toxicogenomics Database, MeSH D003891

Desipramine results in decreased activity of protein:
- CYP2A6, CYP2C19, CYP2C9, CYP2E1, CYP3A4 (PMID 15135088)
- KCNH2 (PMID 20211602)
- SMPD1 (PMID 15781658)
- TNF (PMID 17477857)

Desipramine results in increased activity of protein:
- CASP3, MAPK1, MAPK14, MAPK3 (PMID 18986328)

Interactions in context:
- Desipramine inhibits the reaction [Silicon Dioxide results in increased expression of ACTA2 protein] (PMID 34969174)
- Desipramine inhibits the reaction [Colforsin results in increased expression of ALPP mRNA] (PMID 16036225)
- Desipramine inhibits the reaction [Isoproterenol results in increased expression of ALPP mRNA] (PMID 16036225)
- 1,2-bis(2-aminophenoxy)ethane N,N,N',N'-tetraacetic acid acetoxymethyl ester promotes the reaction [Desipramine results in increased cleavage of and results in increased activity of CASP3 protein] (PMID 18606486)
- Desipramine results in increased cleavage of and results in increased activity of CASP3 protein (PMID 18606486)
- Desipramine inhibits the reaction [TNF protein results in increased expression of CCL5 protein] (PMID 17477857)
- Desipramine inhibits the reaction [Silicon Dioxide results in decreased expression of CDH1 protein] (PMID 34969174)
- Desipramine inhibits the reaction [Glucose results in increased activity of CS protein] (PMID 32481596)
- CYP2D6 protein affects the metabolism of Desipramine (PMID 15286053)
- CYP3A4 protein results in increased susceptibility to Desipramine (PMID 21540358)
- Desipramine inhibits the reaction [IFNA1 protein results in decreased expression of HTR1A mRNA] (PMID 15885359)
- Desipramine inhibits the reaction [IFNA1 protein results in decreased expression of HTR1A protein] (PMID 15885359)
- Desipramine inhibits the reaction [IFNA1 protein results in decreased expression of NR3C1 mRNA] (PMID 15885359)
- Desipramine inhibits the reaction [IFNA1 protein results in decreased expression of NR3C1 protein] (PMID 15885359)
- Desipramine inhibits the reaction [Tetradecanoylphorbol Acetate results in increased expression of IL6 mRNA] (PMID 24951586)
- Desipramine inhibits the reaction [Tetradecanoylphorbol Acetate results in increased expression of IL6 protein] (PMID 24951586)
- Desipramine inhibits the reaction [TNF protein results in increased expression of IL6 protein] (PMID 24951586)
- 1,2-bis(2-aminophenoxy)ethane N,N,N',N'-tetraacetic acid acetoxymethyl ester promotes the reaction [Desipramine results in increased phosphorylation of MAPK8 protein] (PMID 18606486)
- NFE2L2 protein affects the susceptibility to Desipramine (PMID 21540358)
- Desipramine inhibits the reaction [Silicon Dioxide results in increased expression of NLRP3 protein] (PMID 34969174)
- Desipramine inhibits the reaction [SLC16A2 protein results in increased uptake of Triiodothyronine] (PMID 28119167)
- Desipramine inhibits the reaction [SLC22A2 protein results in increased uptake of 4-(4-dimethylaminostyryl)-1-methylpyridinium] (PMID 21599003)
- Desipramine inhibits the reaction [SLC22A3 protein results in increased uptake of 1-Methyl-4-phenylpyridinium analog] (PMID 10966924)
- Desipramine inhibits the reaction [SLC22A7 protein results in increased uptake of Rhodamine 123] (PMID 38280639)
- Desipramine inhibits the reaction [SLC6A2 protein promotes the reaction [Dopamine results in increased activity of TAAR1 protein]] (PMID 17234900)
- Desipramine inhibits the reaction [SLC6A2 protein promotes the reaction [Methamphetamine results in increased activity of TAAR1 protein]] (PMID 17234900)
- Desipramine inhibits the reaction [SLC6A2 protein promotes the reaction [Octopamine results in increased activity of TAAR1 protein]] (PMID 17234900)
- Desipramine inhibits the reaction [SLC6A2 protein promotes the reaction [tryptamine results in increased activity of TAAR1 protein]] (PMID 17234900)
- Desipramine inhibits the reaction [SLC6A2 protein promotes the reaction [Tyramine results in increased activity of TAAR1 protein]] (PMID 17234900)
- Desipramine inhibits the reaction [lipopolysaccharide, Escherichia coli O111 B4 results in increased expression of TNF protein] (PMID 17477857)

Effects on cell and tissue processes:
- 1,2-bis(2-aminophenoxy)ethane N,N,N',N'-tetraacetic acid acetoxymethyl ester promotes the reaction [Desipramine results in increased apoptotic process], in Prostate, Cell Line, Tumor (PMID 18606486)
- Calcium affects the reaction [Desipramine results in increased apoptotic process], in Prostate, Cell Line, Tumor (PMID 18606486)
- Desipramine inhibits the reaction [5,7,3'-trihydroxy-3,4'-dimethoxyflavone results in increased apoptotic process], in Leukocytes, Cell Line, Tumor (PMID 21229608)
- Desipramine inhibits the reaction [G(M3) Ganglioside results in increased apoptotic process], in Dendritic Cells (PMID 19240275)
- Desipramine results in increased apoptotic process, in Cell Line, Tumor (PMID 18986328)
- Desipramine results in increased apoptotic process, in Colon, Cell Line, Tumor, HT29 Cells (PMID 16753142, 18025841)
- Desipramine results in increased apoptotic process, in Colon, Cell Line, Tumor (PMID 18025841)
- Desipramine results in increased apoptotic process, in K562 Cells (PMID 26449523)
- Desipramine results in increased apoptotic process, in Prostate, Cell Line, Tumor (PMID 18606486)
- pyrazolanthrone inhibits the reaction [Desipramine results in increased apoptotic process], in Prostate, Cell Line, Tumor (PMID 18606486)
- SB 203580 inhibits the reaction [Desipramine results in increased apoptotic process], in Cell Line, Tumor (PMID 18986328)
- Desipramine results in decreased cell cycle, in Colon, Cell Line, Tumor, HT29 Cells (PMID 16753142)
- [Desipramine affects the abundance of Calcium] which results in increased cell death, in Cell Line, Tumor (PMID 14624059)
- Desipramine results in increased cell death, in Cell Line, Tumor (PMID 14624059)
- Desipramine results in increased leukocyte degranulation, in Mast Cells (PMID 3598027)
- Desipramine inhibits the reaction [Silicon Dioxide results in increased positive regulation of epithelial to mesenchymal transition], in Epithelium (PMID 34969174)
- Desipramine inhibits the reaction [Silicon Dioxide results in increased positive regulation of inflammatory response], in Epithelium (PMID 34969174)
- Cocaine promotes the reaction [Desipramine results in increased regulation of blood pressure], in Cardiovascular System (PMID 7796714)
- Desipramine affects the reaction [Isoproterenol affects regulation of blood pressure], in Cardiovascular System (PMID 7870896)
- Desipramine results in increased regulation of blood pressure, in Cardiovascular System (PMID 7796714)
- Cocaine promotes the reaction [Desipramine results in increased regulation of heart rate], in Heart (PMID 7796714)
- Desipramine inhibits the reaction [Isoproterenol results in increased regulation of heart rate], in Heart (PMID 7870896)
- Desipramine results in increased regulation of heart rate, in Heart (PMID 7796714)
- Desipramine results in decreased thyroid hormone transport, in Madin Darby Canine Kidney Cells (PMID 28119167)
